Pathway figure: PI3K/AKT/SOX2 signaling axis is a conserved module in stemness, reprogramming, and cancer
Paper: SOX2 protein biochemistry in stemness, reprogramming, and cancer: the PI3K/AKT/SOX2 axis and beyond. Thorsten Schaefer, et al. Oncogene. 2020;39(2):278-292. PMC6949191, F2

Caption: The PI3K/AKT/SOX2 signaling axis is a conserved module in stemness, reprogramming, and cancer. The PI3K/AKT pathway converges extracellular stimuli conferred via respective receptors on the plasma membrane into downstream effector functions within the cell. Classical PI3K/AKT mediated phenotypes involve adapted sugar metabolism in response to insulin receptor stimulation (maroon) and aggravated protein synthesis in response to amino acid availability, as sensed by e.g., the glutamate receptor and mediated by the mTORC1 complex (black). Noteworthy, both PI3 and AKT kinases relate to various further cell biological features amongst which cell cycle control, (anti)-apoptosis, DNA damage response, nitric oxide signaling, and others (not depicted), while yet another functionality characteristic of SOX2 positive cells has been identified in the PI3K/AKT/SOX2 axis (blue). This signaling branch critically determines SOX2 protein stability, nuclear localization, and DNA regulation, and thus functionally relates to sustained pluripotency amongst naturally occurring embryonic stem cells (ESCs), the conversion of terminally differentiated body cells into induced pluripotent stem cells (iPSCs), and furthermore critically contributes to cancer initiation, progression, and relapse. SOX2 has been identified as a direct target of AKT-imposed phosphorylation, and a functional dependence on PI3K/AKT signaling experimentally validated involving various inhibitory reagents (green) directed against either AKT or further upstream PI3K. By contrast, inhibition of downstream mTORC1 (rapamycin, red) does not immediately affect SOX2 protein characteristics. However, the PIK3/AKT pathway involves various feed-back and feed-forward regulatory loops, amongst which SOX2 imposed transcriptional auto-stimulation and a reciprocal induction of PI3KCA gene expression (dotted blue lines)
